Methanogenesis from CO(2) in Methanosarcina mazei (strain ATCC BAA-159 / DSM 3647 / Goe1 / Go1 / JCM 11833 / OCM 88) (Methanosarcina frisia)

Class: One-carbon metabolism

Sub-pathway: 5,10-methenyl-5,6,7,8-tetrahydromethanopterin from CO(2)
Step 2 of 3: Formylmethanofuran--tetrahydromethanopterin formyltransferase, gene ftr (MM_1321), UniProt Q8PXA1, EC 2.3.1.101
  N-formylmethanofuran + 5,6,7,8-tetrahydromethanopterin + H(+) = N(5)-formyl-5,6,7,8-tetrahydromethanopterin + methanofuran [RHEA:18061]
  Location: Cytoplasm
  Evidence for the pathway: by sequence model
Step 3 of 3: Methenyltetrahydromethanopterin cyclohydrolase, gene mch (MM_2653), UniProt Q8PTR0, EC 3.5.4.27
  5,10-methenyl-5,6,7,8-tetrahydromethanopterin + H2O = N(5)-formyl-5,6,7,8-tetrahydromethanopterin + H(+) [RHEA:19053]
  Location: Cytoplasm
  Evidence for the pathway: by sequence model

Sub-pathway: 5,10-methylene-5,6,7,8-tetrahydromethanopterin from 5,10-methenyl-5,6,7,8-tetrahydromethanopterin (coenzyme F420 route)
Step 1 of 1: F420-dependent methylenetetrahydromethanopterin dehydrogenase, gene mtd (MM_1108), UniProt Q8PXV8, EC 1.5.98.1
  5,10-methylenetetrahydromethanopterin + oxidized coenzyme F420-(gamma-L-Glu)(n) + 2 H(+) = 5,10-methenyl-5,6,7,8-tetrahydromethanopterin + reduced coenzyme F420-(gamma-L-Glu)(n) [RHEA:16721]
  Function: Catalyzes the reversible reduction of methenyl-H(4)MPT(+) to methylene-H(4)MPT.

Sub-pathway: methyl-coenzyme M from 5,10-methylene-5,6,7,8-tetrahydromethanopterin
Step 1 of 2: 5,10-methylenetetrahydromethanopterin reductase, gene mer (MM_0628), UniProt Q8PZ66, EC 1.5.98.2
  5-methyl-5,6,7,8-tetrahydromethanopterin + oxidized coenzyme F420-(gamma-L-Glu)(n) + H(+) = 5,10-methylenetetrahydromethanopterin + reduced coenzyme F420-(gamma-L-Glu)(n) [RHEA:21144]
  Location: Cytoplasm
  Function: Catalyzes the reversible reduction of methylene-H(4)MPT to methyl-H(4)MPT.
  Evidence for the pathway: by sequence model
Step 2 of 2: Tetrahydromethanopterin S-methyltransferase subunit A, gene mtrA (MM_1543), UniProt O59640, EC 7.2.1.4
  5-methyl-5,6,7,8-tetrahydromethanopterin + coenzyme M + 2 Na(+)(in) = 5,6,7,8-tetrahydromethanopterin + methyl-coenzyme M + 2 Na(+)(out) [RHEA:53492]
  Cofactors: 5-hydroxybenzimidazolylcob(I)amide
  Location: Cell membrane; Single-pass membrane protein
  Function: Part of a complex that catalyzes the formation of methyl-coenzyme M and tetrahydromethanopterin from coenzyme M and methyl-tetrahydromethanopterin. This is an energy-conserving, sodium-ion translocating step.
  Evidence for the pathway: by sequence model
Step 2 of 2: Tetrahydromethanopterin S-methyltransferase subunit B, gene mtrB (MM_1544), UniProt P80655, EC 7.2.1.4
  5-methyl-5,6,7,8-tetrahydromethanopterin + coenzyme M + 2 Na(+)(in) = 5,6,7,8-tetrahydromethanopterin + methyl-coenzyme M + 2 Na(+)(out) [RHEA:53492]
  Location: Cell membrane; Single-pass membrane protein
  Function: Part of a complex that catalyzes the formation of methyl-coenzyme M and tetrahydromethanopterin from coenzyme M and methyl-tetrahydromethanopterin. This is an energy-conserving, sodium-ion translocating step.
Step 2 of 2: Tetrahydromethanopterin S-methyltransferase subunit C, gene mtrC (MM_1545), UniProt O59638, EC 7.2.1.4
  5-methyl-5,6,7,8-tetrahydromethanopterin + coenzyme M + 2 Na(+)(in) = 5,6,7,8-tetrahydromethanopterin + methyl-coenzyme M + 2 Na(+)(out) [RHEA:53492]
  Location: Cell membrane; Multi-pass membrane protein
Step 2 of 2: Tetrahydromethanopterin S-methyltransferase subunit D, gene mtrD (MM_1546), UniProt P80653, EC 7.2.1.4
  5-methyl-5,6,7,8-tetrahydromethanopterin + coenzyme M + 2 Na(+)(in) = 5,6,7,8-tetrahydromethanopterin + methyl-coenzyme M + 2 Na(+)(out) [RHEA:53492]
  Location: Cell membrane; Multi-pass membrane protein
Step 2 of 2: Tetrahydromethanopterin S-methyltransferase subunit E, gene mtrE (MM_1547), UniProt P80651, EC 7.2.1.4
  5-methyl-5,6,7,8-tetrahydromethanopterin + coenzyme M + 2 Na(+)(in) = 5,6,7,8-tetrahydromethanopterin + methyl-coenzyme M + 2 Na(+)(out) [RHEA:53492]
  Location: Cell membrane; Multi-pass membrane protein
  Function: Part of a complex that catalyzes the formation of methyl-coenzyme M and tetrahydromethanopterin from coenzyme M and methyl-tetrahydromethanopterin. This is an energy-conserving, sodium-ion translocating step.
Step 2 of 2: Tetrahydromethanopterin S-methyltransferase subunit F, gene mtrF (MM_1542), UniProt P80654, EC 7.2.1.4
  5-methyl-5,6,7,8-tetrahydromethanopterin + coenzyme M + 2 Na(+)(in) = 5,6,7,8-tetrahydromethanopterin + methyl-coenzyme M + 2 Na(+)(out) [RHEA:53492]
  Location: Cell membrane; Single-pass membrane protein
Step 2 of 2: Tetrahydromethanopterin S-methyltransferase subunit G, gene mtrG (MM_1541), UniProt P80656, EC 7.2.1.4
  5-methyl-5,6,7,8-tetrahydromethanopterin + coenzyme M + 2 Na(+)(in) = 5,6,7,8-tetrahydromethanopterin + methyl-coenzyme M + 2 Na(+)(out) [RHEA:53492]
  Location: Cell membrane; Single-pass membrane protein
Step 2 of 2: Tetrahydromethanopterin S-methyltransferase subunit H, gene mtrH (MM_1540), UniProt P80650, EC 7.2.1.4
  5-methyl-5,6,7,8-tetrahydromethanopterin + coenzyme M + 2 Na(+)(in) = 5,6,7,8-tetrahydromethanopterin + methyl-coenzyme M + 2 Na(+)(out) [RHEA:53492]
